Organism: Homo sapiens

Receptors in cell-cell communication lists:
- [this ligand] (Gap junction beta-4 protein): listed by NeuronChatDB; Gap junction protein

Ligand: GJB4
Protein name: Gap junction beta-4 protein